strm-1 (Sterol 4-C-methyltransferase strm-1, Q9TYP1), Caenorhabditis elegans

Lipid metabolism enzyme curated in SwissLipids (SLP:000000039). Curated reactions: 1.

1. lathosterone + S-adenosyl-L-methionine => S-adenosyl-L-homocysteine + 4alpha-methyl-5alpha-cholest-7-en-3-one + H+ (RHEA:35484)